YNCD0009W (SGD:S000006693)
Organism: Saccharomyces cerevisiae S288C
Type: Gene Ontology causal activity model

Annotated activities:
- YNCD0009W acts in translational elongation [curator inference: PMID 9023104]
- YNCD0009W has triplet codon-amino acid adaptor activity [match to sequence model: PMID 9023104]
Other statements:
- YNCD0009W (located in cytosol) [direct assay: PMID 15706032]
- YNCD0009W (located in mitochondrion) [direct assay: PMID 15706032]